MNXR201498: reaction in the MetaNetX namespace

Reaction: Met-enkephalin + L-arginyl-L-phenylalanine = Met-enkephalin-Arg-Phe + H2O
Mass and charge balanced.
Compounds:
- Met-enkephalin (MNXM12239; chebi:189868), C27H35N5O7S, charge 0, SMILES CSCC[C@H](NC(=O)[C@H](CC1=CC=CC=C1)NC(=O)CNC(=O)CNC(=O)[C@@H]([NH3+])CC1=CC=C(O)C=C1)C(=O)[O-]
- L-arginyl-L-phenylalanine (MNXM1371036; chebi:189870), C15H24N5O3, charge 1, SMILES NC(=[NH2+])NCCC[C@H]([NH3+])C(=O)N[C@@H](CC1=CC=CC=C1)C(=O)[O-]
- Met-enkephalin-Arg-Phe (MNXM61521; chebi:189869), C42H57N10O9S, charge 1, SMILES CSCC[C@H](NC(=O)[C@H](CC1=CC=CC=C1)NC(=O)CNC(=O)CNC(=O)[C@@H]([NH3+])CC1=CC=C(O)C=C1)C(=O)N[C@@H](CCCNC(N)=[NH2+])C(=O)N[C@@H](CC1=CC=CC=C1)C(=O)[O-]
- H2O (WATER; mnx:WATER), H2O, charge 0, SMILES [H]O[H]

The same reaction in each source database:
- Rhea 70675: Met-enkephalin-Arg-Phe + H2O = L-arginyl-L-phenylalanine + Met-enkephalin
